MNXR130446: propanediol dehydratase

Reaction: ethylene glycol = acetaldehyde (MNXM75) + H2O (WATER)
Not balanced or not checked.
EC numbers: 4.2.1.28 (propanediol dehydratase)

The same reaction in each source database:
- MetaCyc RXN-21079: ethylene glycol => acetaldehyde + H2O
- SABIO-RK 11366: Glycol = H2O + Acetaldehyde
